Organism: Mus musculus
Source: TRRUST v2
Content: regulatory links found by sentence-based text mining and checked by hand

Activated targets (3):
- Nfkb1 (nuclear factor of kappa light polypeptide gene enhancer in B cells 1, p105): PMID 10636877
- Snai2 (snail family zinc finger 2): PMID 19288218
- Twist1 (twist basic helix-loop-helix transcription factor 1): PMID 22241470

Repressed targets (2):
- Cdh1 (cadherin 1): PMID 19288218
- Mia (MIA SH3 domain containing): PMID 17914116

Targets, direction not stated (3):
- Igf2bp2 (insulin-like growth factor 2 mRNA binding protein 2): PMID 17426251
- Nkx2-5 (NK2 homeobox 5): PMID 18425117
- Snai1 (snail family zinc finger 1): PMID 18832382

Transcription factor: Hmga2 (high mobility group AT-hook 2)
